Transcription factor: RARB (retinoic acid receptor beta)
Species: Homo sapiens
Database: OmniPath curated transcription factor targets

Targets, with the resources that list them (6):
- ADH5 (alcohol dehydrogenase 5 (class III), chi polypeptide): CollecTRI, DoRothEA, DoRothEA-A, HTRI, HTRIdb, TRRUST; PMID 1996113
- FOLR2 (folate receptor beta): CollecTRI, DoRothEA, HTRI, HTRIdb; PMID 12543860
- HOXA5 (homeobox A5): CollecTRI, DoRothEA, GEREDB, HTRI, HTRIdb; PMID 17804711
- PLAT (plasminogen activator, tissue type): ARACNe-GTEx, CollecTRI, DoRothEA, DoRothEA-A, GEREDB, HTRI, HTRIdb, RegNetwork, TFactS, TRED; PMID 19538480
- RARB (retinoic acid receptor beta): CollecTRI, DoRothEA, ExTRI, PAZAR, RegNetwork, TFe, TRED, TRRUST; PMID 10629091, 10734315, 10929206, 11158236, 11358817, 11683489, 11979430, 11980632 and 22 more
- THBD (thrombomodulin): CollecTRI, DoRothEA, GEREDB, TRRUST; PMID 11036068, 9269772
